RSC3 (SGD:S000002711)
Organism: Saccharomyces cerevisiae S288C
Type: Gene Ontology causal activity model

Annotated activities:
- RSC3 acts in nucleosome disassembly [PMID 16492771]
- RSC3 acts in regulation of nuclear cell cycle DNA replication [PMID 17542652]
- RSC3 acts in regulation of DNA-templated transcription [PMID 11336698]
- RSC3 acts in transcription elongation by RNA polymerase II [PMID 17081996]
- RSC3 acts in chromatin remodeling [PMID 12183366]
- RSC3 has sequence-specific DNA binding [PMID 19158363]
- RSC3 has zinc ion binding [PMID 30358795]
Other statements:
- RSC3 (located in nucleus) [PMID 11914276]
- RSC3 (part of RSC-type complex) [PMID 10619019]